Cytochrome b (gene Cytb, UniProt Q575Z9, BMDBP01562)

Organism: Bos taurus
Type: enzyme
General function: Energy production and conversion
Specific function: Component of the ubiquinol-cytochrome c reductase complex (complex III or cytochrome b-c1 complex) that is part of the mitochondrial respiratory chain. The b-c1 complex mediates electron transfer from ubiquinol to cytochrome c. Contributes to the generation of a proton gradient across the mitochondrial membrane that is then used for ATP synthesis.

Associated metabolites
Heme